MNXR182347: RXN-9480.c.metaexp.NAD_NADH

Reaction: NADH (MNXM10) + norsolorinic acid (MNXM12482) + H(+) (MNXM1) = (1'S)-averantin (MNXM8323) + NAD(+) (MNXM8)
Mass and charge balanced.
Compounds:
- NADH (MNXM10; chebi:57945), C21H27N7O14P2, charge -2, SMILES NC(=O)C1=CN([C@@H]2O[C@H](COP(=O)([O-])OP(=O)([O-])OC[C@H]3O[C@@H](N4C=NC5=C4N=CN=C5N)[C@H](O)[C@@H]3O)[C@@H](O)[C@H]2O)C=CC1
- norsolorinic acid (MNXM12482; chebi:71533), C20H17O7, charge -1, SMILES CCCCCC(=O)C1=C(O)C=C2C(=O)C3=C(C(=O)C2=C1O)C(O)=CC([O-])=C3
- H(+) (MNXM1; mnx:PROTON), H, charge 1, SMILES [H+]
- (1'S)-averantin (MNXM8323; chebi:77899), C20H19O7, charge -1, SMILES CCCCC[C@H](O)C1=C(O)C=C2C(=O)C3=C(C(=O)C2=C1O)C(O)=CC([O-])=C3
- NAD(+) (MNXM8; chebi:57540), C21H26N7O14P2, charge -1, SMILES NC(=O)C1=CC=C[N+]([C@@H]2O[C@H](COP(=O)([O-])OP(=O)([O-])OC[C@H]3O[C@@H](N4C=NC5=C4N=CN=C5N)[C@H](O)[C@@H]3O)[C@@H](O)[C@H]2O)=C1

The same reaction in each source database:
- ModelSEED rxn37422 (RXN-9480.c.metaexp.NAD_NADH): NADH + H+ + hexanoyl-1,3,6,8-tetrahydroxy-anthraquinone = NAD + (1'S)-averantin
